Pathway: gluconeogenesis
Organism: Nocardia farcinica (strain IFM 10152)

Class: Carbohydrate biosynthesis

Member: Phosphoenolpyruvate carboxykinase [GTP], gene pckG (NFA_54790), UniProt Q5YNB0, EC 4.1.1.32
  oxaloacetate + GTP = phosphoenolpyruvate + GDP + CO2 [RHEA:10388]
  Cofactors: Mn(2+)
  Location: Cytoplasm
  Evidence for the pathway: by sequence model
Member: Glucose-6-phosphate isomerase, gene pgi (NFA_49980), UniProt Q5YPP1, EC 5.3.1.9
  alpha-D-glucose 6-phosphate = beta-D-fructose 6-phosphate [RHEA:11816]
  Location: Cytoplasm
  Evidence for the pathway: by sequence model
Member: Triosephosphate isomerase, gene tpiA (NFA_35870), UniProt Q5YTQ6, EC 5.3.1.1
  D-glyceraldehyde 3-phosphate = dihydroxyacetone phosphate [RHEA:18585]
  Location: Cytoplasm
  Function: Involved in the gluconeogenesis. Catalyzes stereospecifically the conversion of dihydroxyacetone phosphate (DHAP) to D-glyceraldehyde-3-phosphate (G3P).
  Evidence for the pathway: by sequence model
